Text mining of the figure suggests these Homo sapiens genes: CBL, EPO, STAM, PIM1, IL6

Caption: JAK-STAT signalling pathway. Overview of the KEGG JAK-STAT signalling pathway. Components with homologues in the Carcinus maenas transcriptome are highlighted in pink
Paper: De novo assembly of the Carcinus maenas transcriptome and characterization of innate immune system pathways. Bas Verbruggen, et al. BMC Genomics. 2015;16(1):458. PMC4469326, F4
Pathway figure: JAK-STAT signalling pathway
